9-fluorenone
Danio rerio, Comparative Toxicogenomics Database, MeSH C028401

Effects on cell and tissue processes:
- [9-fluorenone affects larval behavior] which affects chemosensory behavior (PMID 29094189)
- 9-fluorenone affects embryo development, in Embryo, Nonmammalian (PMID 29094189)
- 9-fluorenone affects larval behavior (PMID 29094189)
- [9-fluorenone affects larval behavior] which affects optomotor response (PMID 29094189)
